The Crown Ether Crystal Na+ Pore (CECNaP) Family (TC 1.D.304)
============================================================

Transporter Classification Database family. Class 1: Channels/Pores; subclass 1.D: Non-Ribosomally Synthesized Channels.

The Crown Ether Crystal Na+ Pore (CECNaP) Family Emulating biological sodium ion channels to achieve high selectivity and rapid Na+ transport is important for water desalination, energy conversion, and separation processes. However, the development of artificial ion channels, especially multichannels, to achieve high ion selectivity, remains a challenge. Feng et al. 2024 demonstrated the fabrication of ion channel membranes utilizing crown-ether crystals (DA18C6-nitrate crystals), which feature extremely consistent subnanometer pores. The polyethylene terephthalate (PET) membranes were initially subjected to amination, followed by the in situ growth of DA18C6-nitrate crystals to establish ordered multichannels aimed at facilitating selective Na+ conductance. These channels allowed rapid Na+ transport while inhibiting the migration of other ions (K+ and Ca2+). The Na+ transport rate was 2.15 mol m-2 h-1, resulting in the Na+/K+ and Na+/Ca2+ selectivity ratios of 6.53 and 12.56, respectively. Due to the immobilization of the crown-ether ring, when the size of the transmembrane ion exceeded that of the crown-ether ring's cavity, the ions had to undergo a dehydration process to pass through the channel. This resulted in the ions encountering a higher energy barrier upon entering the channel, making it more difficult for them to permeate. However, the size of Na+ was compatible with the cavity of the crown-ether ring and was able to displace the hydrated layer effectively, facilitating selective Na+ translocation. Thus, this research offers a promising approach for the future development of functionalized ion channels and efficient membrane materials tailored for high-performance Na+ separation (Feng et al. 2024).